Levamlodipine Action Pathway (SMP0126329, PW127922)

Organism: Homo sapiens
Category: Drug Action

Proteins
Myosin light chain kinase, smooth muscle (MYLK, Q15746); Voltage-dependent L-type calcium channel subunit beta-1 (CACNB1, Q02641); Voltage-dependent L-type calcium channel subunit alpha-1C (CACNA1C, Q13936); Myosin light chain 3 (MYL3, P08590); Inositol 1,4,5-trisphosphate receptor type 1 (ITPR1, Q14643); Voltage-dependent calcium channel subunit alpha-2/delta-1 (CACNA2D1, P54289); Calmodulin; Kinase

Genes in the diagram
PPP1CB, CALM1

Compounds and other labels in the diagram
Activation; Calcium; Inhibition; Magnesium; Manganese; Protein

Summary
Levamlodipine is a calcium channel blocker used to treat hypertension. It can be found under the brand name Conjupri. Levamlodipine inhibits L-type calcium channels in vascular smooth muscle, reducing peripheral vascular resistance and blood pressure. Levamlodipine blocks the transmembrane influx of calcium through L-type calcium channels into the vascular and cardiac smooth muscles resulting in vasodilation and a subsequent decrease in blood pressure. Levamlodipine inhibits calcium influx in vascular smooth muscle to a greater degree than in cardiac muscle, leading to decreased peripheral vascular resistance and lowered blood pressure. In vitro studies have shown a negative inotropic effect but this is unlikely to be clinically relevant. Possible side effects of using levamlodipine may include drowsiness, dizziness, flushing, and swelling.

References
PMID 29126136, PMID 17822186, PMID 2434785, PMID 3417683, PMID 3357795, PMID 2789520, PMID 10198165, PMID 8575746, PMID 9160829, PMID 6385987, PMID 7925473, PMID 12508121, PMID 2843813